Putrescine biosynthesis via L-ornithine pathway in Xenopus laevis (African clawed frog)

Class: Amine and polyamine biosynthesis

Sub-pathway: putrescine from L-ornithine
Step 1 of 1: Ornithine decarboxylase 1, gene odc1-a, UniProt P27120, EC 4.1.1.17
  L-ornithine + H(+) = putrescine + CO2 [RHEA:22964]
  Cofactors: pyridoxal 5'-phosphate
  Regulation: Inhibited by antizymes (AZs) in response to polyamine levels. AZs inhibit the assembly of the functional homodimer by binding to ODC monomers and targeting them for ubiquitin-independent proteolytic destruction by the 26S proteasome.
